EC 2.1.1.B76: flavone/flavonol 7-O-methyltransferase (BRENDA)
Reaction: S-adenosyl-L-methionine + a flavone = S-adenosyl-L-homocysteine + a 7-methoxyflavone
Class: Transferases > Transferring one-carbon groups > Methyltransferases
Synonyms: flavone 7-O-methyltransferase, flavonoid 7-O-methyltransferase, flavonoid O-methyltransferase, POMT-7, POMT7
KEGG pathways: Biosynthesis of secondary metabolites; Flavone and flavonol biosynthesis
MetaCyc pathways: eupatolitin 3-O-glucoside biosynthesis; methylquercetin biosynthesis; phenylpropanoids methylation (ice plant); polymethylated quercetin biosynthesis; quercetin sulfate biosynthesis; sakuranetin biosynthesis

Kim, B.G.; Kim, H.; Hur, H.G.; Lim, Y.; Ahn, J.H. Regioselectivity of 7-O-methyltransferase of poplar to flavones (2006), J. Biotechnol., 126, 241-247.
Organisms: Populus deltoides, Populus deltoides Marsh
Reaction and mechanism: S-adenosyl-L-methionine + a flavone = S-adenosyl-L-homocysteine + a 7-methoxyflavone ((1)) [Populus deltoides]; S-adenosyl-L-methionine + a flavonol = S-adenosyl-L-homocysteine + a 7-methoxyflavonol ((2)) [Populus deltoides]
Substrates and products: POMT-7 is able to transfer a methyl group to several flavonoids containing a C-7 hydroxyl group. POMT-7 shows a higher affinity toward flavonol and flavone such as apigenin, kaempferol, luteolin, and quercetin than flavanone and isoflavone [Populus deltoides, Populus deltoides Marsh]; S-adenosyl-L-methionine + (2S)-5,7,4'-trihydroxyflavanone -> S-adenosyl-L-homocysteine + (2S)-5,4'-dihydroxy-7-methoxyflavanone (i.e. (2S)-naringenin, 16% of the activity with apigenin (i.e. 5,7,4'-trihydroxyflavone); product: i.e. (2S)-sakuranetin) [Populus deltoides, Populus deltoides Marsh]; S-adenosyl-L-methionine + 3',4',5,7-tetrahydroxyflavanone -> S-adenosyl-L-homocysteine + 3,4',5-trihydroxy-7-methoxyflavanone (i.e. eriodictyol, 14% of the activity with apigenin (i.e. 5,7,4'-trihydroxyflavone)) [Populus deltoides]; S-adenosyl-L-methionine + 3,3',4',5,7-pentahydroxyflavone -> S-adenosyl-L-homocysteine + 3,3',4',5-tetrahydroxy-7-methoxyflavone (i.e. quercetin, 98% of the activity with apigenin (i.e. 5,7,4'-trihydroxyflavone)) [Populus deltoides, Populus deltoides Marsh]; S-adenosyl-L-methionine + 3,4',5,7-tetrahydroxyflavanone -> S-adenosyl-L-homocysteine + 3,4',5-trihydroxy-7-methoxyflavanone (i.e. kaempferol, 82% of the activity with apigenin (i.e. 5,7,4'-trihydroxyflavone)) [Populus deltoides]; S-adenosyl-L-methionine + 3,5,7,4'-tetrahydroxy-3'-methoxyflavone -> S-adenosyl-L-homocysteine + 3,5,4'-trihydroxy-7,3'-dimethoxyflavone (i.e. isorhamnetin, 57% of the activity with apigenin (i.e. 5,7,4'-trihydroxyflavone)) [Populus deltoides, Populus deltoides Marsh]; S-adenosyl-L-methionine + 5,7,4'-trihydroxyflavone -> S-adenosyl-L-homocysteine + 5,4'-dihydroxy-7-methoxyflavone (i.e. apigenin; product: i.e. genkwanin) [Populus deltoides, Populus deltoides Marsh]; S-adenosyl-L-methionine + luteolin -> S-adenosyl-L-homocysteine + 3,4',5-trihydroxy-7-methoxyflavanone (i.e. 5,7,3',4'-tetrahydroxyflavanone, 87% of the activity with apigenin (i.e. 5,7,4'-trihydroxyflavone)) [Populus deltoides]
Source tissue: leaf [Populus deltoides]
Cloning: expression in Escherichia coli as a glutathione S-transferase fusion protein [Populus deltoides]
Names used: flavonoid 7-O-methyltransferase [Populus deltoides]; POMT-7 [Populus deltoides]

Jeon, Y.M.; Kim, B.G.; Ahn, J.H. Biological synthesis of 7-O-methyl Apigenin from naringenin using escherichia coli expressing two genes (2009), J. Microbiol. Biotechnol., 19, 491-494.
Organisms: Populus sp.
Substrates and products: S-adenosyl-L-methionine + 5,7,4'-trihydroxyflavone -> S-adenosyl-L-homocysteine + 5,4'-dihydroxy-7-methoxyflavone (i.e. apigenin; product: i.e. genkwanin)
Cloning: using Escherichia coli transformants harboring both PFNS-1 and POMT-7, naringenin could be converted into genkwanin
Application: synthesis (using Escherichia coli transformants harboring both PFNS-1 and POMT-7, naringenin could be converted into genkwanin)
Names used: POMT-7

Joe, E.J.; Kim, B.G.; An, B.C.; Chong, Y.; Ahn, J.H. Engineering of flavonoid O-methyltransferase for a novel regioselectivity (2010), Mol. Cells, 30, 137-141.
Organisms: Populus sp.
Natural substrates and products: S-adenosyl-L-methionine + kaempferol -> S-adenosyl-L-homocysteine + 7-O-methylkaempferol; S-adenosyl-L-methionine + quercetin -> S-adenosyl-L-homocysteine + 7-O-methylquercetin
Substrates and products: 2 S-adenosyl-L-methionine + kaempferol -> S-adenosyl-L-homocysteine + 3,7-O-dimethylkaempferol (activity only of enzyme mutant POMT7-M1, D257G, not of wild-type POMT7); 2 S-adenosyl-L-methionine + quercetin -> S-adenosyl-L-homocysteine + 3,7-O-dimethylquercetin (activity only of enzyme mutant POMT7-M1, D257G, not of wild-type POMT7, molecular docking of quercetin into the modeled structure of Asp257Gly); S-adenosyl-L-methionine + 3,3',4',5,7-pentahydroxyflavone -> S-adenosyl-L-homocysteine + 3,3',4',5-tetrahydroxy-7-methoxyflavone (i.e. quercetin); S-adenosyl-L-methionine + 3,4',5,7-tetrahydroxyflavanone -> S-adenosyl-L-homocysteine + 3,4',5-trihydroxy-7-methoxyflavanone (i.e. kaempferol)
Cofactors: S-adenosyl-L-methionine
KM: 0.0298 mM for 2-(3,4-dihydroxyphenyl)-5,7-dihydroxy-4H-1-benzopyran-4-one (i.e. quercetin, pH 7.5, 37°C, wild-type enzyme); 0.0298 mM for kaempferol (pH 7.5, 37°C, recombinant wild-type POMT7); 0.0324 mM for 3,4',5,7-tetrahydroxyflavanone (i.e. kaempferol, pH 7.5, 37°C, wild-type enzyme); 0.0324 mM for 2-(3,4-dihydroxyphenyl)-5,7-dihydroxy-4H-1-benzopyran-4-one (i.e. quercetin, pH 7.5, 37°C, mutant enzyme N257G); 0.0324 mM for kaempferol (pH 7.5, 37°C, recombinant mutant POMT7-M1); 0.0324 mM for quercetin (pH 7.5, 37°C, recombinant wild-type POMT7); 0.0378 mM for 3,4',5,7-tetrahydroxyflavanone (i.e. kaempferol, pH 7.5, 37°C, mutant enzyme N257G); 0.0378 mM for quercetin (pH 7.5, 37°C, recombinant mutant POMT7-M1)
kcat: 0.064 s-1 for 3,4',5,7-tetrahydroxyflavanone (i.e. kaempferol, pH 7.5, 37°C, wild-type enzyme); 0.064 s-1 for 2-(3,4-dihydroxyphenyl)-5,7-dihydroxy-4H-1-benzopyran-4-one (i.e. quercetin, pH 7.5, 37°C, mutant enzyme N257G); 0.064 s-1 for kaempferol (pH 7.5, 37°C, recombinant mutant POMT7-M1); 0.064 s-1 for quercetin (pH 7.5, 37°C, recombinant wild-type POMT7); 0.07 s-1 for 3,4',5,7-tetrahydroxyflavanone (i.e. kaempferol, pH 7.5, 37°C, mutant enzyme N257G); 0.07 s-1 for quercetin (pH 7.5, 37°C, recombinant mutant POMT7-M1); 0.071 s-1 for 2-(3,4-dihydroxyphenyl)-5,7-dihydroxy-4H-1-benzopyran-4-one (i.e. quercetin, pH 7.5, 37°C, wild-type enzyme); 0.071 s-1 for kaempferol (pH 7.5, 37°C, recombinant wild-type POMT7)
kcat/KM: 1.7 mM-1 s-1 for 3,4',5,7-tetrahydroxyflavanone (i.e. kaempferol, pH 7.5, 37°C, mutant enzyme N257G); 1.7 mM-1 s-1 for quercetin (pH 7.5, 37°C, recombinant mutant POMT7-M1); 1.9 mM-1 s-1 for 3,4',5,7-tetrahydroxyflavanone (i.e. kaempferol, pH 7.5, 37°C, wild-type enzyme); 1.9 mM-1 s-1 for 2-(3,4-dihydroxyphenyl)-5,7-dihydroxy-4H-1-benzopyran-4-one (i.e. quercetin, pH 7.5, 37°C, mutant enzyme N257G); 1.9 mM-1 s-1 for kaempferol (pH 7.5, 37°C, recombinant mutant POMT7-M1); 1.9 mM-1 s-1 for quercetin (pH 7.5, 37°C, recombinant wild-type POMT7); 2.4 mM-1 s-1 for 2-(3,4-dihydroxyphenyl)-5,7-dihydroxy-4H-1-benzopyran-4-one (i.e. quercetin, pH 7.5, 37°C, wild-type enzyme); 2.4 mM-1 s-1 for kaempferol (pH 7.5, 37°C, recombinant wild-type POMT7)
Variants: D257G (random mutagenesis, the mutant of POMT-7, POMT7-M1, has a novel regioselectivity, from large scale mutant screening, mutant D257G methylates the 3-hydroxyl group of flavonols in addition to 7-hydrdoxyl group); N257G (the mutant methylates the 3-hydroxyl group of flavonols in addition to 7-hydrdoxyl group. The wild type POMT7 exhibits better activity toward kaempferol and quercetin than the mutant enzyme)
pH optimum: 7.5 (assay at)
Temperature optimum: 37 °C (assay at)
Cloning: gene POMT7, error-prone polymerase chain reaction, expression of GST-tagged wild-type POMT7 and mutant POMT7-M1 in Escherichia coli
Purification: recombinant GST-tagged wild-type POMT7 and mutant POMT7-M1 from Escherichia coli by glutathione affinity chromatography; recombinent POMT7 and mutants
Names used: flavonoid O-methyltransferase; POMT7

Sung, S.; Kim, B.; Ahn, J. Optimization of rhamnetin production in Escherichia coli (2011), J. Microbiol. Biotechnol., 21, 854-857.
Organisms: Populus sp.
Natural substrates and products: S-adenosyl-L-methionine + 3,3',4',5,7-pentahydroxyflavone -> S-adenosyl-L-homocysteine + 3,3',4',5-tetrahydroxy-7-methoxyflavone (i.e. quercetin; product: i.e. rhamnetin); S-adenosyl-L-methionine + quercetin -> S-adenosyl-L-homocysteine + 7-O-methylquercetin (product: i.e. rhamnetin)
Substrates and products: the O-methyltransferase from poplar transfers a methyl group to several flavonoids that contain a 7-hydroxyl group. POMT7 has a high affinity toward quercetin, and the reaction product rhamnetin; S-adenosyl-L-methionine + quercetin -> S-adenosyl-L-homocysteine + 7-O-methylquercetin (POMT7 has a high affinity toward quercetin; product: i.e. rhamnetin)
Cofactors: S-adenosyl-L-methionine
Function: rhamnetin inhibits the formation of beta-amyloid
Variants: optimization of POMT7 expression and rhamnetin production in Escherichia coli, in addition, the S-adenosylmethionine biosynthesis pathway is engineered by coexpression of SAM synthetase, for optimal cofactor production, production of rhamnetin of up to 111 mg/l, overview; combines engineered and optimization of enzyme expression and activity with cofacor production in recombinant Escherichia coli for improved biosynthesis of rhamnetin
Cloning: functional POMT7 expression in Escherichia coli; gene POMT7, recombinant functional expression in Escherichia coli strain BL21(DE3), which is capable to transform quercetin into rhamnetin, coexpression with Escherichia coli SAM synthetase
Application: pharmacology (the enzyme reaction product rhmanetin, produced from quercetin, inhibits the formation of beta-amyloid. Rhamnetin holds great promise for use in therapeutic application in neurodegenerative disease, method evaluation, overview); synthesis (mass production of rhamnetin by recombinant Escherichia coli for medical use)
Names used: flavone 7-O-methyltransferase; POMT7